Curated chemical-gene interactions, Comparative Toxicogenomics Database
Organism: Mus musculus

The compound results in decreased phosphorylation of protein:
- Ptk2, Pxn (PMID 18492274)

The compound results in decreased expression of mRNA:
- Adrm1 (PMID 18492274)

The compound affects the localization of protein:
- Pxn (PMID 18492274)

The compound results in decreased expression of mRNA alternative form:
- Pxn (PMID 18492274)

The compound results in decreased expression of protein alternative form:
- Pxn (PMID 18492274)

The compound results in decreased expression of protein:
- Rac1 (PMID 18492274)

Compound: 4-hydroxycoumarin (MeSH C068805)
